# MAP3K20 (mitogen-activated protein kinase kinase kinase 20)

Organism: Homo sapiens
Source: PhosphoSitePlus regulatory sites

Modified sites with a known effect (3):
- T161 phosphorylation: ASRFHNHtTHMSLVG | domain PK_Tyr_Ser-Thr | function: enzymatic activity, induced | PMID 15342622
- T162 phosphorylation: SRFHNHTtHMSLVGT | domain PK_Tyr_Ser-Thr | function: enzymatic activity, induced | PMID 15342622
- S165 phosphorylation: HNHTTHMsLVGTFPW | domain PK_Tyr_Ser-Thr | function: enzymatic activity, induced | PMID 15342622

Protein type: EC 2.7.11.25; KINASE; Kinase, protein; Protein kinase, Ser/Thr (non-receptor); Protein kinase, TKL
UniProt: Q9NYL2
